Molecules associated with elastic fibres

Organism: Homo sapiens
Source: Reactome R-HSA-2129379

Part of: Elastic fibre formation

Proteins found associated with microfibrils include vitronectin (Dahlback et al. 1990), latent transforming growth factor beta-binding proteins (Kielty et al. 2002, Munger & Sheppard 2011), emilin (Bressan et al. 1993, Mongiat et al. 2000), members of the microfibrillar-associated proteins (MFAPs, Gibson et al.1996), and fibulins (Roark et al. 1995, Yanagisawa et al. 2002). The significance of these interactions is not well understood but may help mediate elastin-fibrillin interactions during elastic fibre assembly.
Proteoglycans such as versican (Isogai et al. 2002), biglycan, and decorin (Reinboth et al. 2002) can interact with the microfibrils. They confer specific properties including hydration, impact absorption, molecular sieving, regulation of cellular activities, mediation of growth factor association, and release and transport within the extracellular matrix (Buczek-Thomas et al. 2002). In addition, glycosaminoglycans have been shown to interact with tropoelastin through its lysine side chains (Wu et al. 1999) regulating tropoelastin assembly (Tu and Weiss, 2008).
References, PMID: 11723132, 21900405, 18228265, 11805834, 18547105, 12082143, 10821830, 8557636, 12429738, 7534784, 8458869, 12124775, 1689758, 10419484

Steps, following the curated links (steps without a link are placed after those that make their inputs):

Reaction 1: Fibulin binds elastic fibres
Fibulins are a family of 7 genes encoding calcium binding glycoproteins with distinct roles in elastogenesis. They are essential for elastic fibre formation, having a role in regulating and organising tropoelastin formation (Yanagisawa & Davis 2010). Fibulins 1-5 all bind elastin (Roark et al. 1995, Sasaki et al. 1999, Kobayashi et al. 2007). Fibulins 2, 4, 5 and 7 also bind fibrillin (Reinhardt et al. 1996, El Hallous et al. 2007, de Vega et al. 2007). Fibulin 6 has a role in the formation of the cleavage furrow during cytokinesis but its binding partners are unclear (Xu & Vogel 2011).
Reaction: Elastic fibre + Fibulins => Elastic fibre:Fibulins
Compartment: extracellular region
Where:
  Elastic fibre = complex of Elastin, Fibrilins:MFAP2,MFAP5
  Fibrilins:MFAP2,MFAP5 = complex of Fibrillin 1,2,(3), MFAP2, MFAP5
  Fibrillin 1,2,(3) = any of Fibrillin-1, Fibrillin-2, Fibrillin-3
  MFAP2, MFAP5 = any of MFAP2, MFAP5
  Fibulins = any of FBLN1, FBLN2, FBLN5, EFEMP1, EFEMP2
  Elastic fibre:Fibulins = complex of Elastic fibre, Fibulins
References, PMID: 7534784, 17324935, 17699513, 21966563, 10544250, 8702639, 20236620, 17255108

Reaction 2: Emilin is found in elastic fibres
Elastin microfibril interface located protein (EMILIN)-1 is localized to the microfibril-elastin interface (Bressan et al. 1993). It can bind elastin and fibulin-5 (Zanetti et al. 2004). Emilin1 knockout mice have ultrastructural alterations of the elastic fibers in aorta and skin, abnormal cell morphology and anchorage of endothelial and smooth muscle cells to elastic lamellae, and abnormal elastic fibers in cultured embryonic fibroblasts.
Reaction: Elastic fibre:Fibulins + Emilins => Elastic fibre:Fibulins:Emilins
Compartment: extracellular region
Where:
  Emilins = any of Emilin-1 polymer, Emilin-2 polymer, Emilin-3 polymer
  Elastic fibre:Fibulins:Emilins = complex of Elastic fibre:Fibulins, Emilins
References, PMID: 14701737, 8458869
Leads to: step 3

Reaction 3: Elastic fibres bind associated proteins
Other proteins found associated with elastic fibres include vitronectin (Dahlback et al. 1989,1990, Hintner et al. 1991) and and a structurally unrelated group of proteins collectively termed microfibrillar-associated proteins (MFAPs) (Gibson et al. 1996, 2000, Abrams et al. 1995, Toyashima et al. 1999). The significance of these interactions is not well understood.
Vitronectin is present in plasma, extracellular matrix, and the alpha granules of blood platelets. It has been implicated as a regulator of many processes including coagulation, fibrinolysis, pericellular proteolysis, complement dependent immune response, cell attachment and spreading (Zhuang et al. 1996). It interacts with integrins alphaVbeta1 (Marshall et al. 1995), alphaVbeta3 (Pytela et al. 1985), alphaVbeta5 (Panetti & McKeown Longo 1993) and alphaIIbBeta3 (Pytela et al. 1986) through Arg Gly Asp (RGD) cell binding sequences.
The MFAPs are not a structurally related family but grouped due to their localization with microfibrils. MFAP1 was originally called 'associated microfibril protein' (AMP). It is a 54 kDa protein, processed to 32 kDa, localizing to fibrillin-containing microfibrils in several tissues including zonule fibers (Horrigan et al. 1992). MFAP3 is a 41 kDa serine-rich protein localized to zonular microfibrils, found in extracts of developing nuchal ligament, also expressed in fetal aorta and lung (Abrams et al. 1995). MFAP4 is a 29 kDa protein localized to fibrillin-containing microfibrils surrounding elastic fibers in aorta, skin and spleen (Toyoshima et al. 1999).
Reaction: Elastic fibre-asociated proteins + Elastic fibre:Fibulins:Emilins => Elastic fibre with associated proteins
Compartment: extracellular region
Where:
  Elastic fibre-asociated proteins = any of VTN, MFAP3, MFAP4
  Elastic fibre with associated proteins = complex of Elastic fibre-asociated proteins, Elastic fibre:Fibulins:Emilins
References, PMID: 1708799, 7542669, 1374398, 8663084, 2420006, 2412224, 8557636, 7782085, 2469736, 10424889, 7685013, 1689758

Reaction 4: LTBP1, LTBP3 bind TGF-Beta
Transforming growth factor beta (TGF-beta) is a family of three cytokine ‘isoforms’ (encoded by three separate human genes) that control proliferation, cellular differentiation and other functions. TGF-beta originally referred to the founding member TGF-beta-1, now it is often used as a collective term for all three. TGF-beta is secreted from cells in latent form as part of a complex that includes two other proteins: the cleaved propeptide of TGF beta, known as latency associated peptide (LAP), and a member of the latent TGF beta binding protein (LTBP) family. LTBPs are members of the fibrillin/LTBP superfamily, characterised by the presence of unique TGF-binding protein (TB) domains, also known as 8 cys domains as they contain eight characteristic cysteines (Ramirez & Sakai 2010). LTBPs are microfibril-associated proteins that tether latent complexes of TGF-beta to microfibrils in the ECM (Taipale et al. 1996, Dallas et al. 2000, Isogai et al. 2003, Hyytiainen et al. 2004, Ono et al. 2009, Munger & Sheppard 2011). This allows TGF-beta to be targeted to the ECM where it is maintained in an inactive, latent state (Robertson et al. 2011).
LTBP1 and 3 bind all three isoforms of latent TGF-beta, while LTBP4 only weakly binds TGF-beta1 (Saharinen & Keski Oja 2000). LTBP2 does not bind TGF-beta and is a structural component of fibrillin microfibrils. The carboxyl termini of LTBP1 and LTBP4 binds to fibrillin. The incorporation of LTBP1 and LTBP4 into the ECM is abolished in fibrillin-1 null mice (Ono et al. 2009). The amino terminus of LTBPs binds ECM components such as collagen (Taipale et al. 1996) and fibronectin (Kantola et al. 2008). Fibulins compete for the LTBP sites in fibrillin (Ono et al. 2009).
Reaction: 3 LTBP1, LTBP3 + TGFB:LAP => LTBP1,LTBP3:TGFB:LAP
Compartment: extracellular region
Where:
  LTBP1, LTBP3 = any of LTBP1, LTBP3
  TGFB:LAP = any of TGFB1:LAP1, TGFB2:LAP2, TGFB3:LAP3
  TGFB1:LAP1 = complex of 2 TGFB1(30-278), Dimeric TGFB1
  Dimeric TGFB1 = complex of 2 TGFB1
  TGFB2:LAP2 = complex of 2 TGFB2, 2 TGFB2(21-302)
  TGFB3:LAP3 = complex of 2 TGFB3, 2 TGFB3(24-300)
  LTBP1,LTBP3:TGFB:LAP = any of LTBP1,LTBP3:TGFB1:LAP1, LTBP1,LTBP3:TGFB2:LAP2, LTBP1,LTBP3:TGFB3:LAP3
  LTBP1,LTBP3:TGFB1:LAP1 = complex of LTBP1, LTBP3, TGFB1:LAP1
  LTBP1,LTBP3:TGFB2:LAP2 = complex of LTBP1, LTBP3, TGFB2:LAP2
  LTBP1,LTBP3:TGFB3:LAP3 = complex of LTBP1, LTBP3, TGFB3:LAP3
References, PMID: 12429738, 18585707, 15307633, 21175431, 21900405, 10930463, 10646116, 8756760, 19349279, 19513754
Leads to: step 5

Reaction 5: Latent TGF-beta-1 binds integrins
The LAPs of TGF beta-1 and TGF beta-3 contain RGD sequences near the carboxyl termini that are bound by RGD binding integrins. The TGF beta-1 form of LAP (LAP1) binds the integrins alphaVBeta1 (Munger et al. 1998), alphaVBeta3 (Ludbrook et al. 2003), alphaVBeta5 (Munger et al. 1998), alphaVBeta6 (Munger et al. 1999, Araya et al. 2006), alphaVBeta8 (Mu et al. 2002, Araya et al. 2006) and alpha8Beta1 (Lu et al. 2002). Binding to integrins alphaVBeta6 and alphaVBeta8 leads to TGF beta activation.
Reaction: LTBP1:TGFB1:LAP1 [extracellular region] + LAP1 binding-integrins [plasma membrane] => LTBP1:TGFB1:LAP1:LAP1-binding integrins [plasma membrane]
Where:
  LTBP1:TGFB1:LAP1 = complex of TGFB1:LAP1, LTBP1
  LAP1 binding-integrins = any of Integrin alphaVbeta1, Integrin alphaVbeta3, Integrin alphaVbeta5, Integrin alphaVbeta6, Integrin alphaVbeta8, Integrin alpha8beta1
  Integrin alphaVbeta1 = complex of ITGB1, ITGAV(31-1048)
  Integrin alphaVbeta3 = complex of ITGB3, ITGAV(31-1048)
  Integrin alphaVbeta5 = complex of ITGAV(31-1048), ITGB5
  Integrin alphaVbeta6 = complex of ITGB6, ITGAV(31-1048)
  Integrin alphaVbeta8 = complex of ITGB8, ITGAV(31-1048)
  Integrin alpha8beta1 = complex of ITGB1, ITGA8(39-1063)
  LTBP1:TGFB1:LAP1:LAP1-binding integrins = complex of TGFB1:LAP1, LTBP1, LAP1 binding-integrins
References, PMID: 12358597, 10025398, 11970960, 16877343, 9725916, 12415008

Reaction 6: LTBP4 binds TGF-Beta-1
Transforming growth factor (TGF) beta (TGF-beta) is a family of three cytokine 'isoforms' (encoded by three separate human genes) that control proliferation, cellular differentiation and other functions. TGF-beta originally referred to the founding member TGF-beta-1, now it is often used as a collective term for all three. TGF-beta is secreted from cells in latent form as part of a complex that includes two other proteins: the cleaved propeptide of TGF beta, known as latency associated peptide (LAP), and a member of the latent TGF beta binding protein (LTBP) family. LTBPs are members of the fibrillin/LTBP superfamily, characterised by the presence of unique TGF-binding protein (TB) domains, also known as 8 cys domains as they contain eight characteristic cysteines (Ramirez & Sakai 2010). LTBPs are microfibril-associated, proteins that tether latent complexes of TGF-beta to microfibrils in the ECM (Taipale et al. 1996, Dallas et al. 2000, Isogai et al. 2003, Hyytiainen et al. 2004, Ono et al. 2009, Munger & Sheppard 2011).
LTBP1 and 3 bind all three isoforms of latent TGF-beta, while LTBP4 only weakly binds TGF-beta1 (Saharinen & Keski Oja 2000). LTBP2 does not bind TGF-beta and is a structural component of fibrillin microfibrils. The carboxyl terminus of LTBP1 binds to fibrillin-1. LTBP1 and LTBP4 incorporation into the ECM is abolished in fibrillin-1 null mice (Ono et al. 2009). The amino terminus of LTBPs binds ECM components such as collagen (Taipale et al. 1996) and fibronectin (Kantola et al. 2008). Fibulins compete for the LTBP sites in fibrillin (Ono et al. 2009).
Reaction: LTBP4 + TGFB1:LAP1 => LTBP4:TGFB1:LAP1
Compartment: extracellular region
Where:
  LTBP4:TGFB1:LAP1 = complex of LTBP4, TGFB1:LAP1
References, PMID: 12429738, 18585707, 15307633, 21900405, 10646116, 10930463, 8756760, 19349279, 19513754

Reaction 7: Fibrillins bind BMPs
Fibrillins can bind the prodomains of TGF-beta superfamily members bone morphogenic factor (BMP) 2, 4, 7, 10, and growth and differentiation factor (GDF) 5 (Sengle et al. 2008). Prodomain binding by ECM constituents may be a targeting mechanism for TGF family members (Sengle et al. 2011).
Reaction: BMP2,4,7,10,GF5 + Fibrillin 1,2,(3) => Fibrillins:BMP2,4,7,10,GF5
Compartment: extracellular region
Where:
  BMP2,4,7,10,GF5 = any of BMP2(24-396), BMP4(20-408), BMP7(30-292), BMP10(22-424), GDF5(28-501)
  Fibrillins:BMP2,4,7,10,GF5 = complex of BMP2,4,7,10,GF5, Fibrillin 1,2,(3)
References, PMID: 21135108, 18339631

Reaction 8: Latent TGF-beta-3 binds integrins
The LAPs of TGF-beta1 and TGF-beta3 contain RGD sequences near the carboxyl termini that are bound by RGD-binding integrins. LAP3 binds alphaVBeta1, 3, 5 and 6 (Ludbrook et al. 2003) and 8 (Kitamura et al. 2011). Binding to integrins alphaVBeta6 and alphaVBeta8 leads to TGF-beta activation.
Reaction: TGFB3:LAP3 [extracellular region] + LAP3-binding integrins [plasma membrane] => TGF-beta-3:LAP3:LAP3-binding integrins [plasma membrane]
Where:
  LAP3-binding integrins = any of Integrin alphaVbeta1, Integrin alphaVbeta3, Integrin alphaVbeta5, Integrin alphaVbeta6, Integrin alphaVbeta8
  TGF-beta-3:LAP3:LAP3-binding integrins = complex of TGFB3:LAP3, LAP3-binding integrins
References, PMID: 12358597, 21646718

Reaction 9: FBLN1, FBLN2 bind fibronectin
Fibulins are a family of 7 extracellular calcium binding proteins that have developmental roles (Twal et al. 2001). Fibulins 1-5 are found in association with elastic fibers. Fibulin-1 binds fibronectin (Balbona et al. 1992, Tran et al. 1997) suppressing fibronectin-mediated inhibitory effects on cell attachment and spreading (Twal et al. 2001). Fibulin-2 also binds fibronectin (Sasaki et al. 1995).
Reaction: Fibronectin matrix + FBLN1, FBLN2 => FBLN1, FBLN2:Fibronectin matrix
Compartment: extracellular region
Where:
  FBLN1, FBLN2 = any of FBLN1, FBLN2
  FBLN1, FBLN2:Fibronectin matrix = complex of Fibronectin matrix, FBLN1, FBLN2
References, PMID: 9278415, 11792823, 7500359, 1400330

Reaction 10: Fibrillin-1 binds latent TGF-beta
TGF-beta is released from cells as a latent complex of three proteins: TGF-beta (which is encoded by three human genes), the processed TGF-beta propeptide (latency-associated peptide LAP), and a member of the latent TGF-beta binding protein (LTBP) family. LTBPs are microfibril (fibrillin)-associated proteins that bind LAP, tethering latent TGF-beta to microfibrils in the ECM (Taipale et al. 1996, Hyytiainen et al. 2004).
LTBP1 and LTBP4 incorporation into ECM requires fibrillin-1 (Ono et al. 2009). The protein–protein interaction sites between LTBPs and fibrillins have been determined using recombinant protein fragments and surface plasmon resonance (Ono et al. 2009). LTBP4 binds to the first hybrid domain of fibrillin-1 (Hyb1), whereas LTBP1 binds to a site involving both Hyb1 and adjacent EGF-like domains 2 and 3. Previous studies showed that the carboxyl terminus of LTBP1 binds to fibrillin-1, whereas the amino terminus of LTBPs is mainly responsible for binding ECM components made in cell culture generally, and fibronectin specifically (Kantola et al. 2008).
Reaction: LTBPs + Fibrillin-1 => LTBPs:Fibrillin-1
Compartment: extracellular region
Where:
  LTBPs = any of LTBP1, LTBP4, LTBP2, LTBP3
  LTBPs:Fibrillin-1 = complex of LTBPs, Fibrillin-1
References, PMID: 12429738, 18585707, 15307633, 10646116, 8756760, 19349279, 19513754

Participating genes (29): BMP10, BMP2, BMP4, BMP7, EFEMP1, EFEMP2, FBLN1, FBLN2, FBLN5, GDF5, ITGA8, ITGAV, ITGB1, ITGB3, ITGB5, ITGB6, ITGB8, LTBP1, LTBP2, LTBP3, LTBP4, MFAP2, MFAP3, MFAP4, MFAP5, TGFB1, TGFB2, TGFB3, VTN